cefetamet
Danio rerio, Comparative Toxicogenomics Database, MeSH C047444

Cefetamet results in increased expression of mRNA:
- angpt1, cdc73, fhl1a, htr2b, lpar3, mmd (PMID 29596928)

Cefetamet results in decreased expression of mRNA:
- eif3i, loxl2b, nppa, sox18, urp2 (PMID 29596928)
